# FACT complex subunit SSRP1/POB3
KEGG ortholog K09272
Symbol: SSRP1, POB3

## Functional classification
  KEGG Orthology (KO) > Brite Hierarchies > Protein families: genetic information processing > Transcription factors
  KEGG Orthology (KO) > Brite Hierarchies > Protein families: genetic information processing > Chromosome and associated proteins
  Transcription factors > Eukaryotic type > beta-Scaffold factors with minor groove contacts > HMG2-related
  Chromosome and associated proteins > Eukaryotic type > Nucleosome assembly factors > Histone chaperones > FACT complex

## Genes in model organisms
  Homo sapiens (human): SSRP1
  Mus musculus (house mouse): Ssrp1
  Drosophila melanogaster (fruit fly): Ssrp
  Caenorhabditis elegans (nematode): hmg-3, hmg-4
  Saccharomyces cerevisiae (budding yeast): POB3
  Arabidopsis thaliana (thale cress): HMG
  Rattus norvegicus (rat): Ssrp1
  Danio rerio (zebrafish): ssrp1a, ssrp1b
  Schizosaccharomyces pombe (fission yeast): pob3
  Oryza sativa japonica (Japanese rice): bip104, OsJ_17363

## Cross-references
  COG: COG5165

## References
  Zeng SX et al. SSRP1 functions as a co-activator of the transcriptional activator p63. EMBO J 21:5487-97 (2002) doi:10.1093/emboj/cdf540
